Kinase: TGFBR1 (transforming growth factor beta receptor 1)
Species: Homo sapiens
Database: PhosphoSitePlus kinase-substrate dataset
Notation: residue and position, then seven residues on each side, with modifiable residues in lower case

Substrates (6):
- TP63 (tumor protein p63): S68 TFDALsPsPAIPSNT (in vivo and in vitro); S66 SSTFDALsPsPAIPS (in vivo and in vitro)
- OTUB1 (OTU deubiquitinase, ubiquitin aldehyde binding 1): S18 QEPLGsDsEGVNCLA (in vitro)
- TGFBR3 (transforming growth factor beta receptor 3): S831 SPPASENsSAAHSIG (in vivo and in vitro)
- SMAD2 (SMAD family member 2): S467 sVRCssMs_______ (in vivo and in vitro); S465 sPsVRCssMs_____ (in vivo and in vitro); S464 GsPsVRCssMs____ (in vivo and in vitro)
- EEF1A1 (eukaryotic translation elongation factor 1 alpha 1): S300 EMHHEALsEALPGDN in GTP_EFTU_D2 (in vivo and in vitro)
- ENG (endoglin): S646 StNHSIGsTQstPCS (in vivo); S649 HSIGsTQstPCStSS (in vivo)
